Pyridoxal 5'-phosphate biosynthesis in Geobacillus stearothermophilus (Bacillus stearothermophilus)

Class: Cofactor biosynthesis

Member: Pyridoxal 5'-phosphate synthase subunit PdxT, gene pdxT, UniProt P83813, EC 4.3.3.6, 3.5.1.2
  aldehydo-D-ribose 5-phosphate + D-glyceraldehyde 3-phosphate + L-glutamine = pyridoxal 5'-phosphate + L-glutamate + phosphate + 3 H2O + H(+) [RHEA:31507]
  L-glutamine + H2O = L-glutamate + NH4(+) [RHEA:15889]
  Function: Catalyzes the hydrolysis of glutamine to glutamate and ammonia as part of the biosynthesis of pyridoxal 5'-phosphate. The resulting ammonia molecule is channeled to the active site of PdxS.
  Evidence for the pathway: by sequence model
